chloroprocaine
organism not stated, Comparative Toxicogenomics Database, MeSH C004616

Interactions in context:
- BCHE protein results in increased degradation of chloroprocaine (PMID 3111302)
